beta-Naphthoflavone
Jenynsia multidentata, Comparative Toxicogenomics Database, MeSH D019324

Beta-Naphthoflavone results in increased expression of mRNA:
- CYP1A (PMID 22852852)
